N-glutamylanilide diol (cpd34787) in ModelSEED biochemistry

formula C11H16N2O5, charge 0, mass 256.258; SMILES [NH3+][C@@H](CCC(=O)NC1(O)C=CC=CC1O)C(=O)[O-]; InChIKey AVPVIAPNMXZVAE-JYPKXMCJSA-N

Synonyms: gamma-glutamylanilide diol

MetaCyc CPD-16454

Formed in:
- NADH + O2 + H+ + N-glutamylanilide => NAD + N-glutamylanilide diol (rxn43699)
Consumed in:
- H2O + N-glutamylanilide diol <=> L-Glutamate + 1-aminocyclohexa-3,5-diene-1,2-diol (rxn42760, EC 3.5.1.123)